# AcrR regulon

Organism: Klebsiella pneumoniae subsp. pneumoniae MGH 78578
Source: RegPrecise 3
Regulator type: Transcription factor
Regulation mode: repressor
Size: 3 genes in 2 operons
Method: comparative genomics reconstruction; positions are relative to the first gene's start codon

Regulated operons:
Operon acrA-acrB
  Site: TACATACATTTGTGAATGTATGTA at -114 (score 7.9)
  acrA (KPN_00444): acriflavine resistance protein A
  acrB (KPN_00443): acriflavin resistance protein B
Operon acrR
  Site: TACATACATTCACAAATGTATGTA at -52 (score 7.3)
  acrR (KPN_00445): acrAB operon repressor

Biological process: Multidrug resistance
Effector: Rhodamine 6G; Ethidium bromide; Proflavin
Regulator family: TetR
Regulator locus tag: KPN_00445
Regulog: AcrR - Enterobacteriales
